EIF2B3
Organism: Homo sapiens
Identifier: Q9NR50
Protein name: Translation initiation factor eIF2B subunit gamma

Regulation collected from pathway and interaction resources:
- EIF2B5 (Translation initiation factor eIF2B subunit epsilon) activates EIF2B3 [HINT, Wang; PMID 10858531, 29599213, 29599245, 31048491, 31048492, 33220178, 33688831, 33961781, 34103529, 34876554, 34876589, 35416150, 37945896]
- EIF2B4 (Translation initiation factor eIF2B subunit delta) activates EIF2B3 [HINT, SPIKE, Wang; PMID 29599213, 29599245, 31048491, 31048492, 33220178, 33688831, 34103529, 34876554, 34876589, 35416150, 37945896, 16189514]
- EIF2B1 (Translation initiation factor eIF2B subunit alpha) activates EIF2B3 [HINT, IntAct, SPIKE, Wang; PMID 17353931, 29599245, 33961781, 17145710]
- EIF2B2 (Translation initiation factor eIF2B subunit beta) activates EIF2B3 [HINT, SPIKE, Wang; PMID 31048492, 33961781, 16189514]
- EIF2S1 (Eukaryotic translation initiation factor 2 subunit 1) inhibits EIF2B3 [HINT, HPRD, KEGG-MEDICUS; PMID 31048492, 16288713]
- GSK3B (Glycogen synthase kinase-3 beta) inhibits EIF2B3 [SIGNOR; PMID 21798082]
- MYC (Myc proto-oncogene protein) activates EIF2B3 [SPIKE; PMID 17093053]
- AR (Androgen receptor) regulates transcription of EIF2B3 [HTRIdb; PMID 20610535]
- FOXP3 (Forkhead box protein P3) regulates transcription of EIF2B3 [HTRIdb; PMID 20554955]
- Binding partners, no direction known: GOLM1 [HPRD, SPIKE; PMID 16169070]; NDUFB8 [HPRD, SPIKE; PMID 16169070]; STC2 [HPRD, SPIKE; PMID 16169070]

Intercellular roles and location: intracellular